4-(diethylamino)benzaldehyde
Homo sapiens, Comparative Toxicogenomics Database, MeSH C055506

4-(diethylamino)benzaldehyde results in decreased activity of protein:
- ALDH1A1 (PMID 16316642)

Interactions in context:
- 4-(diethylamino)benzaldehyde inhibits the reaction [ALDH1A1 protein results in decreased susceptibility to mafosfamide] (PMID 8662658)
- ALDH1A1 protein results in increased oxidation of 4-(diethylamino)benzaldehyde (PMID 25512087)
- 4-(diethylamino)benzaldehyde binds to and results in decreased activity of ALDH1A2 protein (PMID 25512087)
- 4-(diethylamino)benzaldehyde binds to and results in decreased activity of ALDH2 protein (PMID 25512087)
- ALDH3A1 protein results in increased oxidation of 4-(diethylamino)benzaldehyde (PMID 25512087)

Effects on cell and tissue processes:
- [4-(diethylamino)benzaldehyde results in increased negative regulation of oxidoreductase activity] which results in decreased aldehyde dehydrogenase [NAD(P)+] activity, in Bone and Bones, Cell Line, Tumor (PMID 35146896)
- 4-(diethylamino)benzaldehyde results in increased negative regulation of oxidoreductase activity, in Bone and Bones, Cell Line, Tumor (PMID 35146896)
